Automatic matches of the figure's words to Homo sapiens gene names (unchecked): BACE1, PLA2G5, PLA2G4D, PLA2G1B, PLA2G4A, PLA2G2E, ADAM10, PLA2G2F, PLA2G2D, PLA2G2A, PLA2G2C, PLA2G3, PLA2G12B, PLA2G7, ALOX15, PLA2G10, PLA2G12A, PLA2G6, PLA2G4C

Caption: Membrane esterified DHA is excised by phospholipase A2 (PLA2) to yield free DHA; in turn free DHA is 15-lipoxygenated to generate NPD1 which then enters a neuroprotective cycle. These events are mediated, in part, by inhibiting apoptosis, by blocking inflammatory signaling, by promoting cell survival and by shifting βAPP processing from an amyloidogenic into a neurotrophic, non-amyloidogenic pathway. BACE1 activity is suppressed and α-secretase (ADAM10) activity is stimulated, thus down-regulating Aβ42 peptide release from membranes. Augmentation of BACE1 and ADAM10 by NPD1 may be mediated via other neuromolecular factors. We note that the ADAM10 cleavage product sAPPα further induces the conversion of free DHA into NPD1, thus constituting a positive, neurotrophic feedback loop.
Paper: Docosahexaenoic Acid-Derived Neuroprotectin D1 Induces Neuronal Survival via Secretase- and PPARγ-Mediated Mechanisms in Alzheimer's Disease Models. Yuhai Zhao, et al. PLoS One. 2011;6(1):e15816. PMC3016440, Figure 11
Pathway figure: Docosahexaenoic Acid-Derived Neuroprotectin D1 Induces Neuronal Survival via Secretase- and PPARGamma-Mediated Mechanisms in Alzheimer's Disease Models
